# Enzymes (part 13 of 31)
KEGG BRITE hierarchy ko01000

[2. Transferases]
      K15647 cmaE; coronamic acid synthetase CmaE, aminoacyltransferase [EC:2.3.2.28]
    2.3.2.29 aspartate/glutamate leucyltransferase
      K21420 bpt; leucyl-tRNA---protein transferase [EC:2.3.2.29]
    2.3.2.30 L-ornithine Nalpha-acyltransferase
      K22310 olsB; L-ornithine Nalpha-acyltransferase [EC:2.3.2.30]
    2.3.2.31 RBR-type E3 ubiquitin transferase
      K04556 PARK2; parkin [EC:2.3.2.31]
      K10630 RBCK1, HOIL1; RanBP-type and C3HC4-type zinc finger-containing protein 1 [EC:2.3.2.31]
      K11967 ANKIB1; ankyrin repeat and IBR domain-containing protein 1 [EC:2.3.2.31]
      K11968 ARIH1; ariadne-1 [EC:2.3.2.31]
      K11969 ARIH2; ariadne-2 [EC:2.3.2.31]
      K11971 RNF14, ARA54; E3 ubiquitin-protein ligase RNF14 [EC:2.3.2.31]
      K11972 RNF19A; E3 ubiquitin-protein ligase RNF19A [EC:2.3.2.31]
      K11973 RNF19B; E3 ubiquitin-protein ligase RNF19B [EC:2.3.2.31]
      K11974 RNF31, HOIP; E3 ubiquitin-protein ligase RNF31 [EC:2.3.2.31]
      K11975 RNF144; E3 ubiquitin-protein ligase RNF144 [EC:2.3.2.31]
      K11976 RNF216, TRIAD3; E3 ubiquitin-protein ligase RNF216 [EC:2.3.2.31]
      K11977 RNF217, IBRDC1; E3 ubiquitin-protein ligase RNF217 [EC:2.3.2.31]
      K20779 RNF168; E3 ubiquitin-protein ligase RNF168 [EC:2.3.2.31]
      K20804 RNF34; E3 ubiquitin-protein ligase RNF34 [EC:2.3.2.31]
      K20805 RNF169; E3 ubiquitin-protein ligase RNF169 [EC:2.3.2.31]
      K22157 RNF183; E3 ubiquitin-protein ligase RNF183 [EC:2.3.2.31]
    2.3.2.32 cullin-RING-type E3 NEDD8 transferase
      K03868 RBX1, ROC1; E3 ubiquitin-protein ligase RBX1 [EC:2.3.2.32]
    2.3.2.33 RCR-type E3 ubiquitin transferase
      K10693 MYCBP2, PAM; RCR-type E3 ubiquitin transferase [EC:2.3.2.33]
    2.3.2.34 E2 NEDD8-conjugating enzyme
      K10579 UBE2M, UBC12; ubiquitin-conjugating enzyme E2 M [EC:2.3.2.34]
      K10687 UBE2F; ubiquitin-conjugating enzyme E2 F [EC:2.3.2.34]
    2.3.2.35 capsaicin synthase
      K24277 CS; capsaicin synthase [EC:2.3.2.35]
    2.3.2.36 RING-type E3 ubiquitin transferase (cysteine targeting)
      K06664 PEX2, PXMP3; peroxin-2 [EC:2.3.2.27 2.3.2.36]
      K10636 AMFR, GP78; E3 ubiquitin-protein ligase AMFR [EC:2.3.2.36]
      K21665 MIR1, K3; KSHV E3 ubiquitin-protein ligase MIR1 [EC:2.3.2.36]
      K21666 MIR2, K5; KSHV E3 ubiquitin-protein ligase MIR2 [EC:2.3.2.36]
      K26515 K3; Rhadinovirus E3 ubiquitin-protein ligase MIR1 [EC:2.3.2.36]
    2.3.2.37 ergosteryl-3beta-O-L-aspartate synthase
      K24278 ERDS; ergosteryl-3beta-O-L-aspartate synthase [EC:6.1.1.12 2.3.2.37]
    2.3.2.38 (sulfonamide-N)(L-isoleucyl)altemicidin (3R)-3-methyl-L-phenylalanyltransferase
      K27978 sbzC; (sulfonamide-N)(L-isoleucyl)altemicidin (3R)-3-methyl-L-phenylalanyltransferase [EC:2.3.2.38]
    2.3.2.39 altemicidin L-isoleucyltransferase
      K27979 sbzA; altemicidin L-isoleucyltransferase [EC:2.3.2.39]
  2.3.3 Acyl groups converted into alkyl groups on transfer
    2.3.3.1 citrate (Si)-synthase
      K01647 CS, gltA, CIT; citrate synthase [EC:2.3.3.1]
    2.3.3.2 decylcitrate synthase
    2.3.3.3 citrate (Re)-synthase
      K05942 E2.3.3.3; citrate (Re)-synthase [EC:2.3.3.3]
    2.3.3.4 decylhomocitrate synthase
    2.3.3.5 2-methylcitrate synthase
      K01659 prpC; 2-methylcitrate synthase [EC:2.3.3.5]
      K27797 MCSA; 2-methylcitrate synthase [EC:2.3.3.5]
    2.3.3.6 2-ethylmalate synthase
    2.3.3.7 3-ethylmalate synthase
    2.3.3.8 ATP citrate synthase
      K01648 ACLY; ATP citrate (pro-S)-lyase [EC:2.3.3.8]
      K15230 aclA; ATP-citrate lyase alpha-subunit [EC:2.3.3.8]
      K15231 aclB; ATP-citrate lyase beta-subunit [EC:2.3.3.8]
    2.3.3.9 malate synthase
      K01638 aceB, glcB, MLS; malate synthase [EC:2.3.3.9]
    2.3.3.10 hydroxymethylglutaryl-CoA synthase
      K01641 HMGCS; hydroxymethylglutaryl-CoA synthase [EC:2.3.3.10]
    2.3.3.11 2-hydroxyglutarate synthase
    2.3.3.12 3-propylmalate synthase
    2.3.3.13 2-isopropylmalate synthase
      K01649 leuA, IMS; 2-isopropylmalate synthase [EC:2.3.3.13]
    2.3.3.14 homocitrate synthase
      K01655 LYS21, LYS20; homocitrate synthase [EC:2.3.3.14]
      K02594 nifV; homocitrate synthase NifV [EC:2.3.3.14]
      K10977 aksA; methanogen homocitrate synthase [EC:2.3.3.14 2.3.3.-]
    2.3.3.15 sulfoacetaldehyde acetyltransferase
      K03852 xsc; sulfoacetaldehyde acetyltransferase [EC:2.3.3.15]
    2.3.3.16 citrate synthase (unknown stereospecificity)
    2.3.3.17 methylthioalkylmalate synthase
      K15741 MAM1, IMS3; methylthioalkylmalate synthase 1 [EC:2.3.3.17]
      K15742 MAM3, IMS2; methylthioalkylmalate synthase 3 [EC:2.3.3.17]
    2.3.3.18 2-phosphinomethylmalate synthase
      K12910 pmmS; 2-phosphinomethylmalate synthase [EC:2.3.3.18]
    2.3.3.19 2-phosphonomethylmalate synthase
      K21934 frbC; 2-phosphonomethylmalate synthase [EC:2.3.3.19]
    2.3.3.20 acyl-CoA:acyl-CoA alkyltransferase
      K22317 oleA; acyl-CoA:acyl-CoA alkyltransferase [EC:2.3.3.20]
    2.3.3.21 (R)-citramalate synthase
      K09011 cimA; (R)-citramalate synthase [EC:2.3.3.21]
    2.3.3.22 3-carboxymethyl-3-hydroxy-acyl-[acp] synthase
      K15311 pksG, curD, aprE, corE; 3-carboxymethyl-3-hydroxy-acyl-[acp] synthase [EC:2.3.3.22]
2.4 Glycosyltransferases
  2.4.1 Hexosyltransferases
    2.4.1.1 glycogen phosphorylase
      K00688 PYG, glgP; glycogen phosphorylase [EC:2.4.1.1]
      K16153 K16153; glycogen phosphorylase/synthase [EC:2.4.1.1 2.4.1.11]
    2.4.1.2 dextrin dextranase
    2.4.1.4 amylosucrase
      K05341 ams; amylosucrase [EC:2.4.1.4]
    2.4.1.5 dextransucrase
      K00689 gtfB_C_D; dextransucrase [EC:2.4.1.5]
    2.4.1.7 sucrose phosphorylase
      K00690 gtfA, sucP; sucrose phosphorylase [EC:2.4.1.7]
    2.4.1.8 maltose phosphorylase
      K00691 mapA; maltose phosphorylase [EC:2.4.1.8]
    2.4.1.9 inulosucrase
      K20811 inuJ; inulosucrase [EC:2.4.1.9]
    2.4.1.10 levansucrase
      K00692 sacB; levansucrase [EC:2.4.1.10]
    2.4.1.11 glycogen(starch) synthase
      K00693 GYS; glycogen synthase [EC:2.4.1.11]
      K16150 K16150; glycogen synthase [EC:2.4.1.11]
      K16153 K16153; glycogen phosphorylase/synthase [EC:2.4.1.1 2.4.1.11]
    2.4.1.12 cellulose synthase (UDP-forming)
      K00694 bcsA; cellulose synthase (UDP-forming) [EC:2.4.1.12]
      K10999 CESA; cellulose synthase A [EC:2.4.1.12]
    2.4.1.13 sucrose synthase
      K00695 SUS; sucrose synthase [EC:2.4.1.13]
    2.4.1.14 sucrose-phosphate synthase
      K00696 sps, SPS; sucrose-phosphate synthase [EC:2.4.1.14]
    2.4.1.15 alpha,alpha-trehalose-phosphate synthase (UDP-forming)
      K00697 otsA; trehalose 6-phosphate synthase [EC:2.4.1.15 2.4.1.347]
      K16055 TPS; trehalose 6-phosphate synthase/phosphatase [EC:2.4.1.15 3.1.3.12]
    2.4.1.16 chitin synthase
      K00698 CHS1; chitin synthase [EC:2.4.1.16]
    2.4.1.17 glucuronosyltransferase
      K00699 UGT; glucuronosyltransferase [EC:2.4.1.17]
    2.4.1.18 1,4-alpha-glucan branching enzyme
      K00700 GBE1, glgB; 1,4-alpha-glucan branching enzyme [EC:2.4.1.18]
      K16149 K16149; 1,4-alpha-glucan branching enzyme [EC:2.4.1.18]
    2.4.1.19 cyclomaltodextrin glucanotransferase
      K00701 cgt; cyclomaltodextrin glucanotransferase [EC:2.4.1.19]
    2.4.1.20 cellobiose phosphorylase
      K00702 E2.4.1.20; cellobiose phosphorylase [EC:2.4.1.20]
    2.4.1.21 starch synthase (glycosyl-transferring)
      K00703 glgA; starch synthase [EC:2.4.1.21]
    2.4.1.22 lactose synthase
      K00704 LALBA; alpha-lactalbumin [EC:2.4.1.22]
      K07966 B4GALT1; beta-1,4-galactosyltransferase 1 [EC:2.4.1.22 2.4.1.90 2.4.1.38 2.4.1.-]
      K07967 B4GALT2; beta-1,4-galactosyltransferase 2 [EC:2.4.1.22 2.4.1.90 2.4.1.38 2.4.1.-]
    2.4.1.23 sphingosine beta-galactosyltransferase
    2.4.1.24 1,4-alpha-glucan 6-alpha-glucosyltransferase
      K28819 ctsZ; 1,4-alpha-glucan 6-alpha-glucosyltransferase [EC:2.4.1.24]
    2.4.1.25 4-alpha-glucanotransferase
      K00705 malQ; 4-alpha-glucanotransferase [EC:2.4.1.25]
      K01196 AGL; glycogen debranching enzyme [EC:2.4.1.25 3.2.1.33]
      K22451 jgt; 4-alpha-glucanotransferase [EC:2.4.1.25]
    2.4.1.26 DNA alpha-glucosyltransferase
      K21521 agt; Straboviridae DNA alpha-glucosyltransferase [EC:2.4.1.26]
    2.4.1.27 DNA beta-glucosyltransferase
      K26044 bgt; Straboviridae DNA beta-glucosyltransferase [EC:2.4.1.27]
    2.4.1.28 glucosyl-DNA beta-glucosyltransferase
    2.4.1.29 cellulose synthase (GDP-forming)
    2.4.1.30 1,3-beta-oligoglucan phosphorylase
    2.4.1.31 laminaribiose phosphorylase
    2.4.1.32 glucomannan 4-beta-mannosyltransferase
      K13680 CSLA; beta-mannan synthase [EC:2.4.1.32]
    2.4.1.33 mannuronan synthase
      K19290 alg8; mannuronan synthase [EC:2.4.1.33]
      K19291 alg44; mannuronan synthase [EC:2.4.1.33]
    2.4.1.34 1,3-beta-glucan synthase
      K00706 E2.4.1.34; 1,3-beta-glucan synthase [EC:2.4.1.34]
    2.4.1.35 phenol beta-glucosyltransferase
    2.4.1.36 alpha,alpha-trehalose-phosphate synthase (GDP-forming)
    2.4.1.37 fucosylgalactoside 3-alpha-galactosyltransferase
      K00709 ABO; histo-blood group ABO system transferase [EC:2.4.1.40 2.4.1.37]
    2.4.1.38 beta-N-acetylglucosaminylglycopeptide beta-1,4-galactosyltransferase
      K07966 B4GALT1; beta-1,4-galactosyltransferase 1 [EC:2.4.1.22 2.4.1.90 2.4.1.38 2.4.1.-]
      K07967 B4GALT2; beta-1,4-galactosyltransferase 2 [EC:2.4.1.22 2.4.1.90 2.4.1.38 2.4.1.-]
      K07968 B4GALT3; beta-1,4-galactosyltransferase 3 [EC:2.4.1.90 2.4.1.38 2.4.1.-]
    2.4.1.39 steroid N-acetylglucosaminyltransferase
    2.4.1.40 glycoprotein-fucosylgalactoside alpha-N-acetylgalactosaminyltransferase
      K00709 ABO; histo-blood group ABO system transferase [EC:2.4.1.40 2.4.1.37]
    2.4.1.41 polypeptide N-acetylgalactosaminyltransferase
      K00710 GALNT; polypeptide N-acetylgalactosaminyltransferase [EC:2.4.1.41]
    2.4.1.43 polygalacturonate 4-alpha-galacturonosyltransferase
      K13648 GAUT; alpha-1,4-galacturonosyltransferase [EC:2.4.1.43]
    2.4.1.44 lipopolysaccharide 3-alpha-galactosyltransferase
      K03278 waaI, rfaI; UDP-D-galactose:(glucosyl)LPS alpha-1,3-D-galactosyltransferase [EC:2.4.1.44]
    2.4.1.46 monogalactosyldiacylglycerol synthase
      K03715 MGD; 1,2-diacylglycerol 3-beta-galactosyltransferase [EC:2.4.1.46]
    2.4.1.47 N-acylsphingosine galactosyltransferase
      K04628 CGT, UGT8; ceramide galactosyltransferase [EC:2.4.1.47]
    2.4.1.48 heteroglycan alpha-mannosyltransferase
    2.4.1.49 cellodextrin phosphorylase
    2.4.1.50 procollagen galactosyltransferase
      K11703 GLT25D; collagen beta-1,O-galactosyltransferase [EC:2.4.1.50]
      K13646 PLOD3; lysyl hydroxylase/galactosyltransferase/glucosyltransferase [EC:1.14.11.4 2.4.1.50 2.4.1.66]
    2.4.1.52 poly(glycerol-phosphate) alpha-glucosyltransferase
      K00712 tagE; poly(glycerol-phosphate) alpha-glucosyltransferase [EC:2.4.1.52]
    2.4.1.53 poly(ribitol-phosphate) beta-glucosyltransferase
      K22709 tarQ; poly(ribitol-phosphate) beta-glucosyltransferase [EC:2.4.1.53]
    2.4.1.54 undecaprenyl-phosphate mannosyltransferase
    2.4.1.56 lipopolysaccharide N-acetylglucosaminyltransferase
      K03280 waaK, rfaK; UDP-N-acetylglucosamine:(glucosyl)LPS alpha-1,2-N-acetylglucosaminyltransferase [EC:2.4.1.56]
    2.4.1.58 lipopolysaccharide glucosyltransferase I
      K03279 waaJ, rfaJ; UDP-glucose:(galactosyl)LPS alpha-1,2-glucosyltransferase [EC:2.4.1.58]
    2.4.1.60 CDP-abequose:alpha-D-Man-(1->4)-alpha-L-Rha-(1->3)-alpha-D-Gal-PP-Und alpha-1,3-abequosyltransferase
      K13005 rfbV, wbaV; O-antigen biosynthesis alpha-1,3-abequosyltransferase [EC:2.4.1.60]
    2.4.1.62 ganglioside galactosyltransferase
      K00715 B3GALT4; ganglioside galactosyltransferase [EC:2.4.1.62]
      K02175 BRN; beta-1,3-galactosyltransferase / beta-1,3-N-acetylglucosaminyltransferase [EC:2.4.1.62 2.4.1.-]
    2.4.1.63 linamarin synthase
    2.4.1.64 alpha,alpha-trehalose phosphorylase
      K05342 treP; alpha,alpha-trehalose phosphorylase [EC:2.4.1.64]
    2.4.1.65 3-galactosyl-N-acetylglucosaminide 4-alpha-L-fucosyltransferase
      K00716 FUT3; galactoside 3(4)-fucosyltransferase 3 [EC:2.4.1.65]
      K07633 FUT5; galactoside alpha-1,3-fucosyltransferase 5 [EC:2.4.1.65]
      K07634 FUT6; galactoside alpha-1,3-fucosyltransferase 6 [EC:2.4.1.65]
      K14412 FUT13, FucTC; alpha-1,4-fucosyltransferase [EC:2.4.1.65]
      K20151 fucT; alpha(1,3/1,4) fucosyltransferase [EC:2.4.1.65 2.4.1.152]
    2.4.1.66 procollagen glucosyltransferase
      K13646 PLOD3; lysyl hydroxylase/galactosyltransferase/glucosyltransferase [EC:1.14.11.4 2.4.1.50 2.4.1.66]
    2.4.1.67 galactinol---raffinose galactosyltransferase
      K06611 E2.4.1.67; stachyose synthetase [EC:2.4.1.67]
    2.4.1.68 glycoprotein 6-alpha-L-fucosyltransferase
      K00717 FUT8; glycoprotein 6-alpha-L-fucosyltransferase [EC:2.4.1.68]
    2.4.1.69 type 1 galactoside alpha-(1,2)-fucosyltransferase
      K00718 FUT1_2; galactoside 2-L-fucosyltransferase 1/2 [EC:2.4.1.69]
      K12245 PGTA; bifunctional glycosyltransferase PgtA [EC:2.4.1.- 2.4.1.69]
    2.4.1.70 poly(ribitol-phosphate) alpha-N-acetylglucosaminyltransferase
      K22710 tarM; poly(ribitol-phosphate) alpha-N-acetylglucosaminyltransferase [EC:2.4.1.70]
    2.4.1.71 arylamine glucosyltransferase
    2.4.1.73 lipopolysaccharide glucosyltransferase II
    2.4.1.74 glycosaminoglycan galactosyltransferase
    2.4.1.78 phosphopolyprenol glucosyltransferase
    2.4.1.79 globotriaosylceramide 3-beta-N-acetylgalactosaminyltransferase
      K00719 B3GALNT1, B3GALT3; galactosylgalactosylglucosylceramide beta-D-acetylgalactosaminyltransferase [EC:2.4.1.79]
    2.4.1.80 ceramide glucosyltransferase
      K00720 UGCG; ceramide glucosyltransferase [EC:2.4.1.80]
    2.4.1.81 flavone 7-O-beta-glucosyltransferase
    2.4.1.82 galactinol---sucrose galactosyltransferase
      K06617 E2.4.1.82; raffinose synthase [EC:2.4.1.82]
    2.4.1.83 dolichyl-phosphate beta-D-mannosyltransferase
      K00721 DPM1; dolichol-phosphate mannosyltransferase [EC:2.4.1.83]
    2.4.1.85 cyanohydrin beta-glucosyltransferase
      K13030 UGT85B1; cyanohydrin beta-glucosyltransferase [EC:2.4.1.85]
    2.4.1.86 N-acetyl-beta-D-glucosaminide beta-(1,3)-galactosyltransferase
      K07819 B3GALT1; beta-1,3-galactosyltransferase 1 [EC:2.4.1.86]
      K07820 B3GALT2; beta-1,3-galactosyltransferase 2 [EC:2.4.1.86]
    2.4.1.87 N-acetyllactosaminide 3-alpha-galactosyltransferase
      K00743 GGTA1; N-acetyllactosaminide 3-alpha-galactosyltransferase [EC:2.4.1.87]
      K20736 A3GALT2; alpha-1,3-galactosyltransferase 2 [EC:2.4.1.87]
    2.4.1.88 globoside alpha-N-acetylgalactosaminyltransferase
      K00722 GBGT1; globoside alpha-N-acetylgalactosaminyltransferase [EC:2.4.1.88]
    2.4.1.90 N-acetyllactosamine synthase
      K07966 B4GALT1; beta-1,4-galactosyltransferase 1 [EC:2.4.1.22 2.4.1.90 2.4.1.38 2.4.1.-]
      K07967 B4GALT2; beta-1,4-galactosyltransferase 2 [EC:2.4.1.22 2.4.1.90 2.4.1.38 2.4.1.-]
      K07968 B4GALT3; beta-1,4-galactosyltransferase 3 [EC:2.4.1.90 2.4.1.38 2.4.1.-]
      K07969 B4GALT4; beta-1,4-galactosyltransferase 4 [EC:2.4.1.90 2.4.1.275 2.4.1.-]
    2.4.1.91 flavonol 3-O-glucosyltransferase
      K10757 E2.4.1.91; flavonol 3-O-glucosyltransferase [EC:2.4.1.91]
    2.4.1.92 (N-acetylneuraminyl)-galactosylglucosylceramide N-acetylgalactosaminyltransferase
      K00725 B4GALNT1, GALGT; (N-Acetylneuraminyl)-galactosylglucosylceramide N-acetylgalactosaminyltransferase [EC:2.4.1.92]
    2.4.1.94 protein N-acetylglucosaminyltransferase
    2.4.1.96 sn-glycerol-3-phosphate 1-galactosyltransferase
    2.4.1.97 1,3-beta-D-glucan phosphorylase
    2.4.1.99 sucrose:sucrose fructosyltransferase
      K21351 SST; sucrose:sucrose fructosyltransferase [EC:2.4.1.99]
    2.4.1.100 2,1-fructan:2,1-fructan 1-fructosyltransferase
    2.4.1.101 alpha-1,3-mannosyl-glycoprotein 2-beta-N-acetylglucosaminyltransferase
      K00726 MGAT1; alpha-1,3-mannosyl-glycoprotein beta-1,2-N-acetylglucosaminyltransferase [EC:2.4.1.101]
    2.4.1.102 beta-1,3-galactosyl-O-glycosyl-glycoprotein beta-1,6-N-acetylglucosaminyltransferase
      K00727 GCNT1; beta-1,3-galactosyl-O-glycosyl-glycoprotein beta-1,6-N-acetylglucosaminyltransferase [EC:2.4.1.102]
    2.4.1.103 alizarin 2-beta-glucosyltransferase
    2.4.1.104 o-dihydroxycoumarin 7-O-glucosyltransferase
    2.4.1.105 vitexin beta-glucosyltransferase
    2.4.1.106 isovitexin beta-glucosyltransferase
    2.4.1.109 dolichyl-phosphate-mannose---protein mannosyltransferase
      K00728 POMT, pmt; dolichyl-phosphate-mannose-protein mannosyltransferase [EC:2.4.1.109]
      K27244 TMEM260; dolichyl-phosphate-mannose-protein mannosyltransferase [EC:2.4.1.109]
    2.4.1.110 tRNA-queuosine alpha-mannosyltransferase
      K28820 QTMAN, GTDC1; tRNA-queuosine alpha-mannosyltransferase [EC:2.4.1.110]
    2.4.1.111 coniferyl-alcohol glucosyltransferase
      K12356 UGT72E; coniferyl-alcohol glucosyltransferase [EC:2.4.1.111]
    2.4.1.113 alpha-1,4-glucan-protein synthase (ADP-forming)
    2.4.1.114 2-coumarate O-beta-glucosyltransferase
    2.4.1.115 anthocyanidin 3-O-glucosyltransferase
      K12930 BZ1; anthocyanidin 3-O-glucosyltransferase [EC:2.4.1.115]
    2.4.1.116 cyanidin 3-O-rutinoside 5-O-glucosyltransferase
      K23261 5GT; cyanidin 3-O-rutinoside 5-O-glucosyltransferase [EC:2.4.1.116]
    2.4.1.117 dolichyl-phosphate beta-glucosyltransferase
      K00729 ALG5; dolichyl-phosphate beta-glucosyltransferase [EC:2.4.1.117]
    2.4.1.118 cytokinin 7-beta-glucosyltransferase
    2.4.1.120 sinapate 1-glucosyltransferase
      K13068 BRT1; sinapate 1-glucosyltransferase [EC:2.4.1.120]
    2.4.1.121 indole-3-acetate beta-glucosyltransferase
      K13692 IAGLU; UDP-glucose:(indol-3-yl)acetate beta-D-glucosyltransferase [EC:2.4.1.121]
    2.4.1.122 N-acetylgalactosaminide beta-1,3-galactosyltransferase
      K00731 C1GALT1; glycoprotein-N-acetylgalactosamine 3-beta-galactosyltransferase [EC:2.4.1.122]
      K21366 wbnJ, wbiP; O86/O127-antigen biosynthesis beta-1,3-galactosyltransferase [EC:2.4.1.122 2.4.1.-]
    2.4.1.123 inositol 3-alpha-galactosyltransferase
      K18819 GOLS; inositol 3-alpha-galactosyltransferase [EC:2.4.1.123]
    2.4.1.125 sucrose---1,6-alpha-glucan 3(6)-alpha-glucosyltransferase
    2.4.1.126 hydroxycinnamate 4-beta-glucosyltransferase
    2.4.1.127 monoterpenol beta-glucosyltransferase
    2.4.1.128 scopoletin glucosyltransferase
      K23260 TOGT1; scopoletin glucosyltransferase [EC:2.4.1.128]
    2.4.1.131 GDP-Man:Man3GlcNAc2-PP-dolichol alpha-1,2-mannosyltransferase
      K03844 ALG11; alpha-1,2-mannosyltransferase [EC:2.4.1.131]
    2.4.1.132 GDP-Man:Man1GlcNAc2-PP-dolichol alpha-1,3-mannosyltransferase
      K03843 ALG2; alpha-1,3/alpha-1,6-mannosyltransferase [EC:2.4.1.132 2.4.1.257]
    2.4.1.133 xylosylprotein 4-beta-galactosyltransferase
      K00733 B4GALT7; xylosylprotein 4-beta-galactosyltransferase [EC:2.4.1.133]
    2.4.1.134 galactosylxylosylprotein 3-beta-galactosyltransferase
      K00734 B3GALT6; galactosylxylosylprotein 3-beta-galactosyltransferase [EC:2.4.1.134]
    2.4.1.135 galactosylgalactosylxylosylprotein 3-beta-glucuronosyltransferase
      K00735 B3GAT1; galactosylgalactosylxylosylprotein 3-beta-glucuronosyltransferase 1 [EC:2.4.1.135]
      K10157 B3GAT2; galactosylgalactosylxylosylprotein 3-beta-glucuronosyltransferase 2 [EC:2.4.1.135]
      K10158 B3GAT3; galactosylgalactosylxylosylprotein 3-beta-glucuronosyltransferase 3 [EC:2.4.1.135]
      K10812 GlcAT-S; beta-1,3-glucuronyltransferase S [EC:2.4.1.135 2.4.1.-]
      K23840 GlcAT-P; beta-1,3-glucuronyltransferase P [EC:2.4.1.135 2.4.1.-]
    2.4.1.136 gallate 1-beta-glucosyltransferase
      K23279 UGT84A13; gallate 1-beta-glucosyltransferase [EC:2.4.1.136]
    2.4.1.137 sn-glycerol-3-phosphate 2-alpha-galactosyltransferase
    2.4.1.138 mannotetraose 2-alpha-N-acetylglucosaminyltransferase
    2.4.1.139 maltose synthase
    2.4.1.140 alternansucrase
    2.4.1.141 N-acetylglucosaminyldiphosphodolichol N-acetylglucosaminyltransferase
      K07432 ALG13; beta-1,4-N-acetylglucosaminyltransferase [EC:2.4.1.141]
      K07441 ALG14; beta-1,4-N-acetylglucosaminyltransferase [EC:2.4.1.141]
      K29124 agl24; beta-1,4-N-acetylglucosaminyltransferase [EC:2.4.1.141]
    2.4.1.142 chitobiosyldiphosphodolichol beta-mannosyltransferase
      K03842 ALG1; beta-1,4-mannosyltransferase [EC:2.4.1.142]
    2.4.1.143 alpha-1,6-mannosyl-glycoprotein 2-beta-N-acetylglucosaminyltransferase
      K00736 MGAT2; alpha-1,6-mannosyl-glycoprotein beta-1,2-N-acetylglucosaminyltransferase [EC:2.4.1.143]
    2.4.1.144 beta-1,4-mannosyl-glycoprotein 4-beta-N-acetylglucosaminyltransferase
      K00737 MGAT3; beta-1,4-mannosyl-glycoprotein beta-1,4-N-acetylglucosaminyltransferase [EC:2.4.1.144]
    2.4.1.145 alpha-1,3-mannosyl-glycoprotein 4-beta-N-acetylglucosaminyltransferase
      K00738 MGAT4A_B; alpha-1,3-mannosylglycoprotein beta-1,4-N-acetylglucosaminyltransferase A/B [EC:2.4.1.145]
      K13748 MGAT4C; alpha-1,3-mannosylglycoprotein beta-1,4-N-acetylglucosaminyltransferase C [EC:2.4.1.201 2.4.1.145]
    2.4.1.146 beta-1,3-galactosyl-O-glycosyl-glycoprotein beta-1,3-N-acetylglucosaminyltransferase
      K07970 B3GNT3; beta-1,3-N-acetylglucosaminyltransferase 3 [EC:2.4.1.146 2.4.1.149]
    2.4.1.147 acetylgalactosaminyl-O-glycosyl-glycoprotein beta-1,3-N-acetylglucosaminyltransferase
      K00739 B3GNT6; acetylgalactosaminyl-O-glycosyl-glycoprotein beta-1,3-N-acetylglucosaminyltransferase [EC:2.4.1.147]
    2.4.1.148 acetylgalactosaminyl-O-glycosyl-glycoprotein beta-1,6-N-acetylglucosaminyltransferase
    2.4.1.149 N-acetyllactosaminide beta-1,3-N-acetylglucosaminyltransferase
      K00741 B3GNT2; N-acetyllactosaminide beta-1,3-N-acetylglucosaminyltransferase [EC:2.4.1.149]
      K07970 B3GNT3; beta-1,3-N-acetylglucosaminyltransferase 3 [EC:2.4.1.146 2.4.1.149]
      K07971 B3GNT4; beta-1,3-N-acetylglucosaminyltransferase 4 [EC:2.4.1.149]
    2.4.1.150 N-acetyllactosaminide beta-1,6-N-acetylglucosaminyltransferase
      K00742 GCNT2; N-acetyllactosaminide beta-1,6-N-acetylglucosaminyltransferase [EC:2.4.1.150]
    2.4.1.152 4-galactosyl-N-acetylglucosaminide 3-alpha-L-fucosyltransferase
      K03663 FUT9; 4-galactosyl-N-acetylglucosaminide 3-alpha-L-fucosyltransferase [EC:2.4.1.152]
      K20151 fucT; alpha(1,3/1,4) fucosyltransferase [EC:2.4.1.65 2.4.1.152]
    2.4.1.153 UDP-N-acetylglucosamine---dolichyl-phosphate N-acetylglucosaminyltransferase
      K21304 aglK; UDP-N-acetylglucosamine---dolichyl-phosphate N-acetylglucosaminyltransferase [EC:2.4.1.153]
    2.4.1.155 alpha-1,6-mannosyl-glycoprotein 6-beta-N-acetylglucosaminyltransferase
      K00744 MGAT5; alpha-1,3(6)-mannosylglycoprotein beta-1,6-N-acetyl-glucosaminyltransferase [EC:2.4.1.155]
    2.4.1.156 indolylacetyl-myo-inositol galactosyltransferase
    2.4.1.158 13-hydroxydocosanoate 13-beta-glucosyltransferase
    2.4.1.159 flavonol-3-O-glucoside L-rhamnosyltransferase
      K22772 FG2; flavonol-3-O-glucoside L-rhamnosyltransferase [EC:2.4.1.159]
    2.4.1.160 pyridoxine 5'-O-beta-D-glucosyltransferase
    2.4.1.161 oligosaccharide 4-alpha-D-glucosyltransferase
      K18820 agd31B; oligosaccharide 4-alpha-D-glucosyltransferase [EC:2.4.1.161]
    2.4.1.162 aldose beta-D-fructosyltransferase
    2.4.1.165 N-acetylneuraminylgalactosylglucosyl-glucoside beta-1,4-N-acetylgalactosaminyltransferase
      K09655 B4GALNT2; beta-1,4-N-acetylgalactosaminyltransferase 2 [EC:2.4.1.165]
    2.4.1.166 raffinose---raffinose alpha-galactosyltransferase
    2.4.1.167 sucrose 6F-alpha-galactosyltransferase
    2.4.1.168 xyloglucan 4-glucosyltransferase
    2.4.1.170 isoflavone 7-O-glucosyltransferase
      K13263 IF7GT; isoflavone 7-O-glucosyltransferase [EC:2.4.1.170]
    2.4.1.171 methyl-ONN-azoxymethanol beta-D-glucosyltransferase
    2.4.1.172 salicyl-alcohol beta-D-glucosyltransferase
    2.4.1.173 sterol 3beta-glucosyltransferase
      K05841 E2.4.1.173; sterol 3beta-glucosyltransferase [EC:2.4.1.173]
    2.4.1.174 glucuronylgalactosylproteoglycan 4-beta-N-acetylgalactosaminyltransferase
      K00746 CSGALNACT1_2; chondroitin sulfate N-acetylgalactosaminyltransferase 1/2 [EC:2.4.1.174 2.4.1.175]
    2.4.1.175 glucuronosyl-N-acetylgalactosaminyl-proteoglycan 4-beta-N-acetylgalactosaminyltransferase
      K00746 CSGALNACT1_2; chondroitin sulfate N-acetylgalactosaminyltransferase 1/2 [EC:2.4.1.174 2.4.1.175]
      K00747 CHPF; chondroitin polymerizing factor [EC:2.4.1.175 2.4.1.226]
      K13499 CHSY; chondroitin sulfate synthase [EC:2.4.1.175 2.4.1.226]
      K13500 fcbD; chondroitin synthase [EC:2.4.1.175 2.4.1.226]
    2.4.1.176 gibberellin beta-D-glucosyltransferase
    2.4.1.177 cinnamate beta-D-glucosyltransferase
    2.4.1.178 hydroxymandelonitrile glucosyltransferase
    2.4.1.179 lactosylceramide beta-1,3-galactosyltransferase
    2.4.1.180 lipopolysaccharide N-acetylmannosaminouronosyltransferase
      K02852 wecG, rffM; UDP-N-acetyl-D-mannosaminouronate:lipid I N-acetyl-D-mannosaminouronosyltransferase [EC:2.4.1.180]
    2.4.1.181 hydroxyanthraquinone glucosyltransferase
    2.4.1.182 lipid-A-disaccharide synthase
      K00748 lpxB; lipid-A-disaccharide synthase [EC:2.4.1.182]
    2.4.1.183 alpha-1,3-glucan synthase
      K00749 E2.4.1.183; alpha-1,3-glucan synthase [EC:2.4.1.183]
    2.4.1.184 galactolipid galactosyltransferase
      K21362 SFR2; galactolipid galactosyltransferase [EC:2.4.1.184]
    2.4.1.185 flavanone 7-O-beta-glucosyltransferase
    2.4.1.186 glycogenin glucosyltransferase
      K00750 GYG1, GYG2; glycogenin [EC:2.4.1.186]
    2.4.1.187 N-acetylglucosaminyldiphosphoundecaprenol N-acetyl-beta-D-mannosaminyltransferase
      K05946 tagA, tarA; N-acetylglucosaminyldiphosphoundecaprenol N-acetyl-beta-D-mannosaminyltransferase [EC:2.4.1.187]
    2.4.1.188 N-acetylglucosaminyldiphosphoundecaprenol glucosyltransferase
    2.4.1.189 luteolin 7-O-glucuronosyltransferase
    2.4.1.190 luteolin-7-O-glucuronide 2''-O-glucuronosyltransferase
    2.4.1.191 luteolin-7-O-diglucuronide 4'-O-glucuronosyltransferase
    2.4.1.192 nuatigenin 3beta-glucosyltransferase
    2.4.1.193 sarsapogenin 3beta-glucosyltransferase
    2.4.1.194 4-hydroxybenzoate 4-O-beta-D-glucosyltransferase
    2.4.1.195 N-hydroxythioamide S-beta-glucosyltransferase
      K11820 UGT74B1; N-hydroxythioamide S-beta-glucosyltransferase [EC:2.4.1.195]
    2.4.1.196 nicotinate glucosyltransferase
    2.4.1.197 high-mannose-oligosaccharide beta-1,4-N-acetylglucosaminyltransferase
    2.4.1.198 phosphatidylinositol N-acetylglucosaminyltransferase
      K03857 PIGA, GPI3; phosphatidylinositol N-acetylglucosaminyltransferase subunit A [EC:2.4.1.198]
    2.4.1.199 beta-mannosylphosphodecaprenol---mannooligosaccharide 6-mannosyltransferase
    2.4.1.201 alpha-1,6-mannosyl-glycoprotein 4-beta-N-acetylglucosaminyltransferase
      K13748 MGAT4C; alpha-1,3-mannosylglycoprotein beta-1,4-N-acetylglucosaminyltransferase C [EC:2.4.1.201 2.4.1.145]
    2.4.1.202 2,4-dihydroxy-7-methoxy-2H-1,4-benzoxazin-3(4H)-one 2-D-glucosyltransferase
      K13227 BX8_9; UDP-glucosyltransferase BX8/BX9 [EC:2.4.1.202]
    2.4.1.203 trans-zeatin O-beta-D-glucosyltransferase
      K13492 ZOG1; zeatin O-glucosyltransferase [EC:2.4.1.203]
    2.4.1.205 galactogen 6beta-galactosyltransferase
    2.4.1.206 lactosylceramide 1,3-N-acetyl-beta-D-glucosaminyltransferase
      K03766 B3GNT5; beta-1,3-N-acetylglucosaminyltransferase 5 [EC:2.4.1.206]
    2.4.1.207 xyloglucan:xyloglucosyl transferase
      K08235 E2.4.1.207; xyloglucan:xyloglucosyl transferase [EC:2.4.1.207]
      K14504 TCH4; xyloglucan:xyloglucosyl transferase TCH4 [EC:2.4.1.207]
    2.4.1.208 diglucosyl diacylglycerol synthase (1,2-linking)
      K13677 dgs, bgsA; 1,2-diacylglycerol-3-alpha-glucose alpha-1,2-glucosyltransferase [EC:2.4.1.208]
    2.4.1.209 cis-p-coumarate glucosyltransferase
    2.4.1.210 limonoid glucosyltransferase
      K08236 E2.4.1.210; limonoid glucosyltransferase [EC:2.4.1.210]
    2.4.1.211 1,3-beta-galactosyl-N-acetylhexosamine phosphorylase
      K15533 K15533; 1,3-beta-galactosyl-N-acetylhexosamine phosphorylase [EC:2.4.1.211]
    2.4.1.212 hyaluronan synthase
      K00752 hasA; hyaluronan synthase [EC:2.4.1.212]
    2.4.1.213 glucosylglycerol-phosphate synthase
      K03692 E2.4.1.213; glucosylglycerol-phosphate synthase [EC:2.4.1.213]
    2.4.1.214 glycoprotein 3-alpha-L-fucosyltransferase
      K00753 E2.4.1.214; glycoprotein 3-alpha-L-fucosyltransferase [EC:2.4.1.214]
    2.4.1.215 cis-zeatin O-beta-D-glucosyltransferase
      K13495 CISZOG; cis-zeatin O-glucosyltransferase [EC:2.4.1.215]
    2.4.1.216 trehalose 6-phosphate phosphorylase
      K03731 E2.4.1.216; trehalose 6-phosphate phosphorylase [EC:2.4.1.216]
    2.4.1.217 mannosyl-3-phosphoglycerate synthase
      K05947 E2.4.1.217; mannosyl-3-phosphoglycerate synthase [EC:2.4.1.217]
    2.4.1.218 hydroquinone glucosyltransferase
      K08237 E2.4.1.218; hydroquinone glucosyltransferase [EC:2.4.1.218]
    2.4.1.219 vomilenine glucosyltransferase
      K12695 RG; raucaffricine beta-D-glucosidase / vomilenine glucosyltransferase [EC:3.2.1.125 2.4.1.219]
    2.4.1.220 indoxyl-UDPG glucosyltransferase
    2.4.1.221 peptide-O-fucosyltransferase
      K03691 POFUT1_2; peptide-O-fucosyltransferase [EC:2.4.1.221]
      K09669 FUT10, POFUT3; peptide-O-fucosyltransferase [EC:2.4.1.221]
      K11257 FUT11, POFUT4; peptide-O-fucosyltransferase [EC:2.4.1.221]
    2.4.1.222 O-fucosylpeptide 3-beta-N-acetylglucosaminyltransferase
      K05948 FNG; fringe [EC:2.4.1.222]
    2.4.1.223 glucuronosyl-galactosyl-proteoglycan 4-alpha-N-acetylglucosaminyltransferase
      K02369 EXTL2; alpha-1,4-N-acetylglucosaminyltransferase EXTL2 [EC:2.4.1.223]
      K02370 EXTL3; alpha-1,4-N-acetylglucosaminyltransferase EXTL3 [EC:2.4.1.223 2.4.1.224]
    2.4.1.224 glucuronosyl-N-acetylglucosaminyl-proteoglycan 4-alpha-N-acetylglucosaminyltransferase
      K02366 EXT1; glucuronyl/N-acetylglucosaminyl transferase EXT1 [EC:2.4.1.224 2.4.1.225]
      K02367 EXT2; glucuronyl/N-acetylglucosaminyl transferase EXT2 [EC:2.4.1.224 2.4.1.225]
      K02368 EXTL1; alpha-1,4-N-acetylglucosaminyltransferase EXTL1 [EC:2.4.1.224]
      K02370 EXTL3; alpha-1,4-N-acetylglucosaminyltransferase EXTL3 [EC:2.4.1.223 2.4.1.224]
    2.4.1.225 N-acetylglucosaminyl-proteoglycan 4-beta-glucuronosyltransferase
      K02366 EXT1; glucuronyl/N-acetylglucosaminyl transferase EXT1 [EC:2.4.1.224 2.4.1.225]
      K02367 EXT2; glucuronyl/N-acetylglucosaminyl transferase EXT2 [EC:2.4.1.224 2.4.1.225]
    2.4.1.226 N-acetylgalactosaminyl-proteoglycan 3-beta-glucuronosyltransferase
      K00747 CHPF; chondroitin polymerizing factor [EC:2.4.1.175 2.4.1.226]
      K03419 CHPF2; chondroitin polymerizing factor 2 [EC:2.4.1.226]
      K13499 CHSY; chondroitin sulfate synthase [EC:2.4.1.175 2.4.1.226]
      K13500 fcbD; chondroitin synthase [EC:2.4.1.175 2.4.1.226]
    2.4.1.227 undecaprenyldiphospho-muramoylpentapeptide beta-N-acetylglucosaminyltransferase
      K02563 murG; UDP-N-acetylglucosamine--N-acetylmuramyl-(pentapeptide) pyrophosphoryl-undecaprenol N-acetylglucosamine transferase [EC:2.4.1.227]
    2.4.1.228 lactosylceramide 4-alpha-galactosyltransferase
      K01988 A4GALT; lactosylceramide 4-alpha-galactosyltransferase [EC:2.4.1.228]
    2.4.1.229 [Skp1-protein]-hydroxyproline N-acetylglucosaminyltransferase
      K12244 GNT1; [Skp1-protein]-hydroxyproline N-acetylglucosaminyltransferase [EC:2.4.1.229]
    2.4.1.230 kojibiose phosphorylase
      K10231 kojP; kojibiose phosphorylase [EC:2.4.1.230]
    2.4.1.231 alpha,alpha-trehalose phosphorylase (configuration-retaining)
      K22248 TP; alpha,alpha-trehalose phosphorylase (configuration-retaining) [EC:2.4.1.231]
    2.4.1.232 initiation-specific alpha-1,6-mannosyltransferase
      K05528 OCH1; alpha 1,6-mannosyltransferase [EC:2.4.1.232]
      K05529 MNN9; mannan polymerase complexes MNN9 subunit [EC:2.4.1.232]
    2.4.1.234 kaempferol 3-O-galactosyltransferase
      K13269 E2.4.1.234; kaempferol 3-O-beta-D-galactosyltransferase [EC:2.4.1.234]
    2.4.1.236 flavanone 7-O-glucoside 2''-O-beta-L-rhamnosyltransferase
      K13080 C12RT1; flavanone 7-O-glucoside 2''-O-beta-L-rhamnosyltransferase [EC:2.4.1.236]
    2.4.1.237 flavonol 7-O-beta-glucosyltransferase
    2.4.1.238 delphinidin 3,5-di-O-glucoside 3'-O-glucosyltransferase
      K12939 3GT; anthocyanin 3'-O-beta-glucosyltransferase [EC:2.4.1.238]
    2.4.1.239 flavonol-3-O-glucoside glucosyltransferase
      K22794 FG3; flavonol-3-O-glucoside/galactoside glucosyltransferase [EC:2.4.1.239 2.4.1.-]
    2.4.1.240 flavonol-3-O-glycoside glucosyltransferase
    2.4.1.241 digalactosyldiacylglycerol synthase
      K09480 DGD; digalactosyldiacylglycerol synthase [EC:2.4.1.241]
    2.4.1.242 NDP-glucose---starch glucosyltransferase
      K13679 WAXY; granule-bound starch synthase [EC:2.4.1.242]
      K20812 glgA; glycogen synthase [EC:2.4.1.242]
    2.4.1.243 6G-fructosyltransferase
      K21352 FT1; 6(G)-fructosyltransferase [EC:2.4.1.243]
    2.4.1.244 N-acetyl-beta-glucosaminyl-glycoprotein 4-beta-N-acetylgalactosaminyltransferase
      K09656 B4GALNT3; beta-1,4-N-acetylgalactosaminyltransferase 3 [EC:2.4.1.244]
      K09657 B4GALNT4; beta-1,4-N-acetylgalactosaminyltransferase 4 [EC:2.4.1.244]
    2.4.1.245 alpha,alpha-trehalose synthase
      K13057 treT; trehalose synthase [EC:2.4.1.245]
    2.4.1.246 mannosylfructose-phosphate synthase
      K13058 mfpsA; mannosylfructose-phosphate synthase [EC:2.4.1.246]
    2.4.1.247 beta-D-galactosyl-(1->4)-L-rhamnose phosphorylase
      K15534 K15534; beta-D-galactosyl-(1->4)-L-rhamnose phosphorylase [EC:2.4.1.247]
    2.4.1.248 cycloisomaltooligosaccharide glucanotransferase
      K21353 E2.4.1.248; cycloisomaltooligosaccharide glucanotransferase [EC:2.4.1.248]
    2.4.1.249 delphinidin 3',5'-O-glucosyltransferase
    2.4.1.250 D-inositol-3-phosphate glycosyltransferase
      K15521 mshA; D-inositol-3-phosphate glycosyltransferase [EC:2.4.1.250]
    2.4.1.251 GlcA-beta-(1->2)-D-Man-alpha-(1->3)-D-Glc-beta-(1->4)-D-Glc-alpha-1-diphospho-ditrans,octacis-undecaprenol 4-beta-mannosyltransferase
      K13658 gumI; beta-1,4-mannosyltransferase [EC:2.4.1.251]
    2.4.1.252 GDP-mannose:cellobiosyl-diphosphopolyprenol alpha-mannosyltransferase
      K13657 gumH, aceA; alpha-1,3-mannosyltransferase [EC:2.4.1.252]
    2.4.1.253 baicalein 7-O-glucuronosyltransferase
      K21370 UBGAT; baicalein 7-O-glucuronosyltransferase [EC:2.4.1.253]
    2.4.1.254 cyanidin-3-O-glucoside 2''-O-glucuronosyltransferase
      K12937 UGAT; cyanidin-3-O-glucoside 2''-O-glucuronosyltransferase [EC:2.4.1.254]
    2.4.1.255 protein O-GlcNAc transferase
      K09667 OGT; protein O-GlcNAc transferase [EC:2.4.1.255]
      K18134 EOGT; EGF domain-specific O-GlcNAc transferase [EC:2.4.1.255]
    2.4.1.256 dolichyl-P-Glc:Glc2Man9GlcNAc2-PP-dolichol alpha-1,2-glucosyltransferase
      K03850 ALG10; alpha-1,2-glucosyltransferase [EC:2.4.1.256]
    2.4.1.257 GDP-Man:Man2GlcNAc2-PP-dolichol alpha-1,6-mannosyltransferase
      K03843 ALG2; alpha-1,3/alpha-1,6-mannosyltransferase [EC:2.4.1.132 2.4.1.257]
    2.4.1.258 dolichyl-P-Man:Man5GlcNAc2-PP-dolichol alpha-1,3-mannosyltransferase
      K03845 ALG3; alpha-1,3-mannosyltransferase [EC:2.4.1.258]
    2.4.1.259 dolichyl-P-Man:Man6GlcNAc2-PP-dolichol alpha-1,2-mannosyltransferase
      K03846 ALG9; alpha-1,2-mannosyltransferase [EC:2.4.1.259 2.4.1.261]
    2.4.1.260 dolichyl-P-Man:Man7GlcNAc2-PP-dolichol alpha-1,6-mannosyltransferase
      K03847 ALG12; alpha-1,6-mannosyltransferase [EC:2.4.1.260]
    2.4.1.261 dolichyl-P-Man:Man8GlcNAc2-PP-dolichol alpha-1,2-mannosyltransferase
      K03846 ALG9; alpha-1,2-mannosyltransferase [EC:2.4.1.259 2.4.1.261]
    2.4.1.262 soyasapogenol glucuronosyltransferase
    2.4.1.263 abscisate beta-glucosyltransferase
      K14595 AOG; abscisate beta-glucosyltransferase [EC:2.4.1.263]
    2.4.1.264 D-Man-alpha-(1->3)-D-Glc-beta-(1->4)-D-Glc-alpha-1-diphosphoundecaprenol 2-beta-glucuronosyltransferase
      K13659 gumK; 2-beta-glucuronyltransferase [EC:2.4.1.264]
    2.4.1.265 dolichyl-P-Glc:Glc1Man9GlcNAc2-PP-dolichol alpha-1,3-glucosyltransferase
      K03849 ALG8; alpha-1,3-glucosyltransferase [EC:2.4.1.265]
    2.4.1.266 glucosyl-3-phosphoglycerate synthase
      K13693 gpgS; glucosyl-3-phosphoglycerate synthase [EC:2.4.1.266]
    2.4.1.267 dolichyl-P-Glc:Man9GlcNAc2-PP-dolichol alpha-1,3-glucosyltransferase
      K03848 ALG6; alpha-1,3-glucosyltransferase [EC:2.4.1.267]
    2.4.1.268 glucosylglycerate synthase
      K21349 ggs; glucosylglycerate synthase [EC:2.4.1.268]
    2.4.1.269 mannosylglycerate synthase
      K18818 mgs; mannosylglycerate synthase [EC:2.4.1.269]
